Relations of Homo sapiens UQCC5 in Comparative Toxicogenomics Database, through Pathway Commons

UQCC5 is affected by Lactic Acid [PMID 30851411]; acrylamide [PMID 28959563, 32763439]; doxorubicin [PMID 29803840]; paracetamol [PMID 21420995]; sodium arsenite [PMID 34032870]; tris(2-butoxyethyl) phosphate [PMID 29024780]; valproic acid [PMID 23179753, 29154799].